MNXR178832: TRANS-RXNAVI-26524.ce.brachyexp.ALTROSE_ALTROSE

Reaction: PMF (MNXM01) [side 1] + D-altropyranose (MNXM48393) [side 1] = PMF (MNXM01) [side 2] + D-altropyranose (MNXM48393) [side 2]
Mass and charge balanced. Transport between compartments.

The same reaction in each source database:
- ModelSEED rxn29543 (TRANS-RXNAVI-26524.ce.brachyexp.ALTROSE_ALTROSE): H+ [outside] + D-Altrose [outside] = H+ [inside] + D-Altrose [inside]
